L-methionine biosynthesis via de novo pathway in Streptomyces griseus subsp. griseus (strain JCM 4626 / CBS 651.72 / NBRC 13350 / KCC S-0626 / ISP 5235)

Class: Amino-acid biosynthesis

Sub-pathway: L-methionine from L-homocysteine (MetE route)
Step 1 of 1: 5-methyltetrahydropteroyltriglutamate--homocysteine methyltransferase, gene metE (SGR_1212), UniProt B1VV57, EC 2.1.1.14
  5-methyltetrahydropteroyltri-L-glutamate + L-homocysteine = tetrahydropteroyltri-L-glutamate + L-methionine [RHEA:21196]
  Cofactors: Zn(2+)
  Evidence for the pathway: by sequence model
